Pyruvate Metabolism (SMP0002355, PW002447)

Organism: Saccharomyces cerevisiae
Category: Metabolite Pathway / Metabolic

Summary:
The metabolism of pyruvate begins with its biosynthesis which can happen through 5 different sets of reactions. A) Lactaldehyde reacts with an NADPH dependent methylglyoxal reductase results in the release of a pyruvaldehyde. Pyruvaldehyde reacts with glutathione through a lactylglutathione lyase resulting in the release of s-lactoylglutathione. The latter compound then reacts with water through a hydroxyacylglutathione hydrolase resulting in the release of glutathione and D-lactic acid. Lactic acid then reacts with a ferricytochrome c through a D-lactate dehydrogenase resulting in the release of ferrocytochrome c, a hydrogen ion and pyruvic acid. B) L-lactic acid reacts with a ferricytochrome c through a L-lactate dehydrogenase resulting in the release of ferrocytochrome c, a hydrogen ion and pyruvic acid. C)Phosphoenolpyruvic acid reacts with an ADP through pyruvate kinase II resulting in the release of pyruvic acid. D)Phosphoenolpyruvic acid reacts in a reversible reaction with an ADP or ATP driven phosphoenolpyruvate carboxykinase resulting in the release of oxalacetic acid which reacts with ADP driven pyruvate carboxylase resulting in the release of pyruvic acid. E)L-malic acid reacts in a reversible reaction through NAD driven malate dehydrogenase resulting in the release of pyruvic acid. Pyruvic acid is degraded through 2 sets of reactions a)Pyruvic acid reacts with a pyruvate decarboxylase resulting in the release of acetaldehyde. This compound then reacts with alcohol dehydrogenase resulting in the release of ethanol b)Pyruvic acid reacts with a Pyruvate dehydrogenase complex resulting in the release of 2-(a-Hydroxyethyl)thiamine diphosphate. The latter compound reacts with a Pyruvate dehydrogenase complex resulting in the release of S-Acetyldihydrolipoamide-E reacts with a Pyruvate dehydrogenase complex resulting in the release of acetyl-CoA. Acetyl CoA can then be metabolized through different reactions to produce the resulting acetate, acetyl adenylate, isopropylmalic acid acetoacetyl coa, malonyl coa or homocitric acid

Steps:
1. NADP + Lactaldehyde <=> Pyruvaldehyde + NADP + Hydrogen Ion; enzyme: NADPH-dependent methylglyoxal reductase (GRE2); EC 1.1.1.283,1.1.1.265
2. Coenzyme A + 2-Isopropylmalic acid <=> Water + α-Ketoisovaleric acid + Acetyl-CoA; enzyme: 2-isopropylmalate synthase (LEU9, LEU4); EC 2.3.3.13
3. Hydrogen carbonate + Acetyl-CoA + Adenosine triphosphate <=> Adenosine diphosphate + Pyrophosphate + Malonyl-CoA; enzyme: Pyruvate carboxylase, mitochondrial (ACC1)
4. Water + Acetyl-CoA => Coenzyme A + Acetic acid; enzyme: acetyl-CoA hydrolase (ACH1); EC 3.1.2.1
5. Adenosine monophosphate + Acetyl-CoA <=> Coenzyme A + Acetyl adenylate; enzyme: acetyl-CoA synthetase (ACS1, ACS2); EC 6.2.1.1
6. Pyrophosphate + Acetyl adenylate <=> Acetic acid + Adenosine triphosphate; enzyme: acetyl-CoA synthetase (ACS1, ACS2)
7. Acetyl-CoA <=> Coenzyme A + Acetoacetyl-CoA; enzyme: acetyl-CoA C-acetyltransferase (ERG10); EC 2.3.1.9
8. Water + Acetyl-CoA <=> Coenzyme A + Homocitric acid; enzyme: Homocitrate synthase, mitochondrial (LYS21)
9. L-Lactic acid + ferricytochrome c => Hydrogen Ion + Pyruvic acid + Ferrocytochrome; EC 1.1.2.3
10. Hydrogen Ion + Pyruvic acid => Carbon dioxide + Acetaldehyde; enzyme: pyruvate decarboxylase (PDC1, PDC5, PDC6)
11. NADH + Hydrogen Ion + Acetaldehyde <=> NAD + Ethanol; enzyme: alcohol dehydrogenase (ADH7, ADH6)
12. Pyruvic acid + Adenosine triphosphate <=> Adenosine diphosphate + Phosphoenolpyruvic acid; enzyme: pyruvate kinase (CDC19, PYK2); EC 2.7.1.40
13. Hydrogen carbonate + Pyruvic acid + Adenosine triphosphate <=> Adenosine diphosphate + Oxalacetic acid + Phosphate; enzyme: pyruvate carboxylase (PYC2, PYC1); EC 6.4.1.1
14. Oxalacetic acid + Adenosine triphosphate <=> Adenosine diphosphate + Phosphoenolpyruvic acid; enzyme: phosphoenolpyruvate carboxykinase (PCK1); EC 4.1.1.49
15. NADH + Hydrogen Ion + Oxalacetic acid <=> L-Malic acid + NAD; enzyme: malate dehydrogenase (MAE1)
16. NADH + Hydrogen Ion + Pyruvic acid + Carbon dioxide <=> L-Malic acid + NAD; enzyme: malate dehydrogenase (MAE1); EC 1.1.1.38
17. Pyruvic acid + Thiamine pyrophosphate => 2-(a-Hydroxyethyl)thiamine diphosphate + Carbon dioxide; enzyme: Pyruvate dehydrogenase complex (GLR1, PDX1, PDB1)
18. Lipoamide-E + 2-(a-Hydroxyethyl)thiamine diphosphate <=> S-Acetyldihydrolipoamide-E + Thiamine pyrophosphate; enzyme: Pyruvate dehydrogenase complex (GLR1, PDX1, PDB1)
19. Coenzyme A + S-Acetyldihydrolipoamide-E <=> Dihydrolipoamide-E + Acetyl-CoA; enzyme: Pyruvate dehydrogenase complex (GLR1, PDX1, PDB1)
20. Pyruvaldehyde + Glutathione <=> S-Lactoylglutathione; enzyme: lactoylglutathione lyase (GLO1); EC 4.4.1.5
21. Water + S-Lactoylglutathione <=> D-Lactic acid + Glutathione; enzyme: hydroxyacylglutathione hydrolase (GLO4, GLO2); EC 3.1.2.6
22. D-Lactic acid + 2 ferricytochrome c => 2 Hydrogen Ion + Pyruvic acid + 2 ferrocytochrome c; enzyme: D-lactate dehydrogenase (DLD1, DLD2, DLD3); EC 1.1.2.4

Proteins:
Pyruvate dehydrogenase E1 component subunit beta, mitochondrial (PDB1, P32473); Pyruvate dehydrogenase complex protein X component, mitochondrial (PDX1, P16451); Acetyl-CoA carboxylase (ACC1, Q00955); Glutathione reductase (GLR1, P41921); pyruvate decarboxylase 2 (PDC5, P16467); alcohol dehydrogenase subunit I (ADH7, P25377); Pyruvate decarboxylase isozyme 1 (PDC1, P06169); Pyruvate decarboxylase isozyme 3 (PDC6, P26263); alcohol dehydrogenase subunit 2 (ADH6, Q04894); lactoylglutathione lyase (GLO1, P50107); NADPH-dependent methylglyoxal reductase (GRE2, Q12068); D-lactate dehydrogenase 3 (DLD3, P39976); hydroxyacylglutathione hydrolase (GLO4, Q12320); hydroxyacylglutathione hydrolase (GLO2, Q05584); D-lactate dehydrogenase 2 (DLD2, P46681); D-lactate dehydrogenase 1 (DLD1, P32891); pyruvate carboxylase 2 (PYC2, P32327); phosphoenolpyruvate carboxykinase (PCK1, P10963); pyruvate carboxylase 1 (PYC1, P11154); pyruvate kinase II (PYK2, P52489); pyruvate kinase I (CDC19, P00549); malate dehydrogenase (MAE1, P36013); 2-isopropylmalate synthase LEU9 (LEU9, Q12166); 2-isopropylmalate synthase (LEU4, P06208); acetyl-CoA hydrolase (ACH1, P32316); acetate--CoA ligase ACS2 (ACS2, P52910); acetate--CoA ligase 1 (ACS1, Q01574); acetyl-CoA C-acetyltransferase (ERG10, P41338); Homocitrate synthase, mitochondrial (LYS21, Q12122); Lipoamide-E; Dihydrolipoamide-E; S-Acetyldihydrolipoamide-E

Metabolites:
2-(a-Hydroxyethyl)thiamine diphosphate; 2-Isopropylmalic acid; Acetaldehyde; Acetic acid; Acetoacetyl-CoA; Acetyl adenylate; Acetyl-CoA; Adenosine diphosphate; Adenosine monophosphate; Adenosine triphosphate; Carbon dioxide; Coenzyme A; D-Lactic acid; Ethanol; Ferrocytochrome; Glutathione; Homocitric acid; Hydrogen Ion; Hydrogen carbonate; L-Lactic acid; L-Malic acid; Lactaldehyde; Malonyl-CoA; NAD; NADH; NADP; Oxalacetic acid; Phosphate; Phosphoenolpyruvic acid; Pyrophosphate; Pyruvaldehyde; Pyruvic acid; S-Lactoylglutathione; Thiamine pyrophosphate; Water; ferricytochrome c; ferrocytochrome c; α-Ketoisovaleric acid

References:
PMID 26476454, PMID 10592173, PMID 16598690, PMID 8553699, PMID 9169874, PMID 8824231, PMID 11050082, PMID 9169872, PMID 9261170, PMID 9169867, PMID 24374639, PMID 8492799, PMID 17322287, PMID 9169868, PMID 10509019, PMID 2653861